A biosynthetic gene cluster
Organism: Fusarium oxysporum (NCBI taxon 5507)
Biosynthetic class: PKS
Locus: EU449979.1
Annotation: completeness unknown, quality questionable.

Genes, in cluster order
- fum21 (ACB12566.1; 687 aa, + strand): Fum21
- fum1 (ACB12550.1; 2583 aa, + strand): Fum1. predicted role: biosynthetic; domain order PKS_KS(Iterative-KS) - PKS_AT - PKS_DH - cMT - PKS_ER - PKS_KR - PKS_PP
- fum6 (ACB12553.1; 1116 aa, - strand): Fum6. predicted role: biosynthetic, additional; domains p450
- fum7 (ACB12554.1; 419 aa, + strand): Fum7. predicted role: biosynthetic, additional; domains Fe-ADH
- fum8 (ACB12555.1; 834 aa, - strand): Fum8. predicted role: biosynthetic, additional; domain order Aminotran_1_2
- fum3 (ACB12552.1; 300 aa, - strand): Fum3. predicted role: biosynthetic, additional; domains PhyH
- fum10 (ACB12556.1; 561 aa, + strand): Fum10. predicted role: biosynthetic, additional; domain order AMP-binding
- fum11 (ACB12557.1; 304 aa, - strand): Fum11
- fum2 (ACB12551.1; 502 aa, + strand): Fum2. predicted role: biosynthetic, additional; domains p450
- fum13 (ACB12558.1; 367 aa, + strand): Fum13. predicted role: biosynthetic, additional; domain order NAD_binding_4
- fum14 (ACB12559.1; 548 aa, - strand): Fum14. predicted role: biosynthetic, additional; domain order PP-binding - Condensation_DCL
- fum15 (ACB12560.1; 599 aa, + strand): Fum15. predicted role: biosynthetic, additional; domains p450
- fum16 (ACB12561.1; 676 aa, - strand): Fum16. predicted role: biosynthetic, additional; domain order AMP-binding
- fum17 (ACB12562.1; 389 aa, + strand): Fum17
- fum18 (ACB12563.1; 392 aa, - strand): Fum18
- fum19 (ACB12564.1; 1505 aa, + strand): Fum19. predicted role: transport
- cpm1 (ACB12565.1; 578 aa, - strand): Cpm1. predicted role: biosynthetic, additional; domains p450

References: PMID 18375156, doi:10.1016/j.fgb.2008.02.004

This cluster makes hydroxyl-Fumonisin C1, Fumonisin C1, Fumonisin C2, Fumonisin C3 and 1 more (MIBiG BGC0000063).

Compounds
- hydroxyl-Fumonisin C1: class Linear polyketide; SMILES CCCC[C@@H](C)[C@H]([C@H](C[C@@H](C)C[C@@H](CCCC[C@H](C([C@@H](CN)O)O)O)O)OC(=O)CC(CC(=O)O)C(=O)O)OC(=O)CC(CC(=O)O)C(=O)O; structure evidence: Mass spectrometry [doi:10.1016/j.fgb.2008.02.004]; database ids pubchem:139588218
- Fumonisin C1: C33H57NO15, 707.3728 Da; class Linear polyketide; SMILES CCCC[C@@H](C)[C@@H](OC(=O)C[C@@H](CC(=O)O)C(=O)O)[C@H](C[C@@H](C)C[C@H](O)CCCC[C@@H](O)C[C@H](O)CN)OC(=O)C[C@@H](CC(=O)O)C(=O)O; structure evidence: Mass spectrometry [doi:10.1016/j.fgb.2008.02.004]; database ids npatlas:NPA032695
- Fumonisin C2: class Linear polyketide; SMILES O([C@H]([C@H](OC(=O)C[C@@H](CC(O)=O)C(O)=O)[C@@H](CCCC)C)C[C@H](CCCCCC[C@@H](O)C[C@H](O)CN)C)C(=O)C[C@@H](CC(O)=O)C(O)=O; structure evidence: Mass spectrometry [doi:10.1016/j.fgb.2008.02.004]; database ids chebi:169803
- Fumonisin C3: C33H57NO14, 691.3779 Da; class Linear polyketide; SMILES CCCCC(C)C(C(CC(C)CC(CCCCCCC(CN)O)O)OC(=O)CC(CC(=O)O)C(=O)O)OC(=O)CC(CC(=O)O)C(=O)O; structure evidence: Mass spectrometry [doi:10.1016/j.fgb.2008.02.004]; database ids npatlas:NPA015448
- Fumonisin B1: C34H59NO15, 721.3885 Da; class Linear polyketide; SMILES CCCC[C@@H](C)[C@H]([C@H](C[C@@H](C)C[C@@H](CCCC[C@H](C[C@@H]([C@H](C)N)O)O)O)OC(=O)C[C@H](CC(=O)O)C(=O)O)OC(=O)C[C@H](CC(=O)O)C(=O)O; structure evidence: Mass spectrometry [doi:10.1016/j.fgb.2008.02.004]; database ids npatlas:NPA012054